Drug: Xanomeline and trospium chloride
KEGG drug D12968
Also called: Cobenfy (TN)

[Properties]
Component: Xanomeline tartrate, Trospium chloride

[Efficacy]
Antipsychotic

[Diseases]
Schizophrenia

[Metabolism]
Enzyme: CYP2D6

[Class]
Metabolizing enzyme substrate
DG01644  CYP2D6 substrate

[Classification]
Anatomical Therapeutic Chemical (ATC) classification > N NERVOUS SYSTEM > N05 PSYCHOLEPTICS > N05A ANTIPSYCHOTICS > N05AX Other antipsychotics > N05AX50 Xanomeline and trospium
USP drug classification > Antipsychotics > Antipsychotics, Other > Xanomeline/ Trospium
Drug groups > Metabolizing enzyme substrate > DG01644  CYP2D6 substrate
New drug approvals in the USA [br08319.html] > New molecular entities and new therapeutic biological products
New drug approvals in the USA, Europe and Japan [br08328.html] > Approval dates by FDA, EMA and PMDA
Drug metabolizing enzymes and transporters [br08309.html] > Drug metabolizing enzymes

[Comment]
CYP2D6 contributes significantly to the metabolism of xanomeline, a component of COBENFY.
ATC code: N05AX50
Product: D12968<US>

[Cross-references]
PubChem: 503268988
